6-t-butyl-2-(furan-2-carboxamido)-4,5,6,7-tetrahydrobenzo(b)thiophene-3-carboxylic acid
Mus musculus, Comparative Toxicogenomics Database, MeSH C000607369

Effects on cell and tissue processes:
- 6-t-butyl-2-(furan-2-carboxamido)-4,5,6,7-tetrahydrobenzo(b)thiophene-3-carboxylic acid inhibits the reaction [Carbachol results in increased chloride transmembrane transport], in Colon, Intestinal Mucosa (PMID 33872679)
